metabolismo glutation in Piscirickettsia salmonis
Subsystem of Fuentealb2016 - Genome-scale metabolic reconstruction (iPF215) of Piscirickettsia salmonis LF-89 (BioModels MODEL1610250000), a genome-scale metabolic model of Piscirickettsia salmonis. It holds 2 reactions and 3 genes.

1. L-Glutamate:L-cysteine gamma-ligase (ADP-forming), EC 6.3.2.2
   L-Glutamate (cpd00023_c0_c) + L-Cysteine (cpd00084_c0_c) + ATP => H+ (cpd00067_c0_c) + ADP (cpd00008_c0_c) + gamma-Glutamylcysteine + Phosphate (cpd00009_c0_c)  (cytoplasm)
   Genes: 0000000.0.peg.1302

2. gamma-L-Glutamyl-L-cysteine:glycine ligase (ADP-forming), EC 6.3.2.3
   Glycine + gamma-Glutamylcysteine + ATP => GSH + H+ (cpd00067_c0_c) + ADP (cpd00008_c0_c) + Phosphate (cpd00009_c0_c)  (cytoplasm)
   Genes: 0000000.0.peg.1497 and 0000000.0.peg.1727